Curated chemical-gene interactions, Comparative Toxicogenomics Database
Organism: Rattus norvegicus

Effects on cell and tissue processes:
- [Benzo(a)pyrene affects amino acid metabolic process] which results in increased abundance of the compound, in Lung (PMID 36736873)
- [Carticaine affects amino acid metabolic process] which results in increased abundance of the compound, in Schwann Cells, Cell Line, Transformed (PMID 39580065)
- [Cisplatin affects amino acid metabolic process] which results in decreased abundance of the compound, in Serum (PMID 39182635)
- [Clay affects amino acid metabolic process] which results in decreased abundance of the compound, in Serum (PMID 34517062)
- [daidzein affects amino acid metabolic process] which results in decreased abundance of the compound, in Plasma (PMID 39954026)
- [ershiwuwei shanhu affects amino acid metabolic process] which results in decreased abundance of the compound, in Serum (PMID 34517062)
- [Lidocaine affects amino acid metabolic process] which results in decreased abundance of the compound, in Schwann Cells, Cell Line, Transformed (PMID 39580065)

Compound: Threonine (MeSH D013912)
